Schematic of the drug- and cytokine-induced hepatocellular death signaling network, curated from literature references-, -
Cytokine-Associated Drug Toxicity in Human Hepatocytes Is Associated with Signaling Network Dysregulation. Benjamin D. Cosgrove, et al. Mol Biosyst. ;6(7):1195-1206. PMC2943488, F1

A schematic of the drug- and cytokine-induced hepatocellular death signaling network, curated from literature references-, -. Inflammatory cytokines bind to their cognate receptors and activate shared downstream phosphoprotein signaling pathways regulating cell death. Hepatotoxic drugs (hepatotoxicants) lead to various cellular stresses (e.g. ROS accumulation) that are integrated into stress-related phosphoprotein signaling (e.g. JNK pathway) and mitochondrial control of apoptosis. Phosphoproteins and cell death phenotypes experimentally assayed in this study are indicated.

Possible Homo sapiens genes, matched automatically to the figure's text: TNF, INS, GRB2, TRADD, TYK2, IRAK1, MYD88, IRS1, TRAF2, TRAF6, FADD, STAT6, STAT3, BID, BAX, CASP6, MTOR, BAD, XIAP, CASP3, CASP9, UNK
